Regulon: ModE regulon
Organism: Delftia acidovorans SPH-1
Source: RegPrecise 3
Regulator type: Transcription factor
Regulation mode: repressor (activator)
Size: 4 genes in 2 operons
Method: comparative genomics reconstruction; positions are relative to the first gene's start codon
Biological process: Molybdenum homeostasis
Effector: Molybdate
Regulator family: ModE
Regulator locus tag: Daci_1521
Regulog: ModE - Comamonadaceae

Regulated operons:
- modE. Site: CGCTATTCCGTTGGTGAATAGCG at -86 (score 7). Genes: modE (Daci_1521): Molybdate-responsive transcriptional regulator ModE.
- modA-modB-modC. Site: CGCTATTCACCAACGGAATAGCG at 26 (score 6.8). Genes: modA (Daci_1520): Molybdate ABC transporter, substrate-binding protein; modB (Daci_1519): Molybdate ABC transporter, permease protein; modC (Daci_1518): Molybdate ABC transporter, ATP-binding protein.
